# Class IV-like SAM-binding methyltransferase superfamily, RNA methyltransferase TrmH
Organism: Homo sapiens
Source: UniProt family, family

Members (3):
MRM1, MRM3, TARBP1